Receptor: P2rx5
Organism: Mus musculus
Protein name: P2X purinoceptor 5

Ligands in cell-cell communication lists:
Adenosine triphosphate: listed by MEBOCOST; metabolite receptor; PMID 24335194